Organism: Homo sapiens
Source: HGNC, mainclass

Members (12):
1. CAD, CPS1, CTPS1, CTPS2, GATD1, GATD3, GGH, GMPS, PARK7, PFAS, TCAF1, TCAF2

Category: Glutamine amidotransferase class 1 domain containing